One subsystem of iND750, a genome-scale metabolic model of Saccharomyces cerevisiae S288C: 4 reactions and 7 genes.

1. L-asparaginase, EC 3.5.1.38, 3.5.5.4, 3.5.1.1
   L-Asparagine + H2O → L-Aspartate + Ammonium  (cytosol)
   Genes: ASP1 [YDR321W]

2. L asparaginase  extracellular, EC 3.5.1.38, 3.5.5.4, 3.5.1.1
   L-Asparagine + H2O → L-Aspartate + Ammonium  (extracellular space)
   Genes: ASP3-2 [YLR157C] or ASP3-4 [YLR160C] or ASP3-1 [YLR155C] or ASP3-3 [YLR158C]

3. Asparaginyl-tRNA synthetase, EC 6.1.1.22
   L-Asparagine + ATP + TRNA Asn → AMP + L-Asparaginyl-tRNA(Asn) + Diphosphate  (cytosol)
   Genes: DED81 [YHR019C]

4. Asparaginyl tRNA synthetase  miotchondrial, EC 6.1.1.22
   L-Asparagine + ATP + TRNA Asn → AMP + L-Asparaginyl-tRNA(Asn) + Diphosphate  (mitochondria)
   Genes: SLM5 [YCR024C]

Genes: ASP1, ASP3-2, ASP3-4, ASP3-1, ASP3-3, DED81, SLM5

Subsystem: Asparagine metabolism